Mechanisms of translation initiation currently known
Alternative mechanisms of translation initiation: an emerging dynamic regulator of the proteome in health and disease. Carissa C. James, et al. Life Sci. 2018 Nov 1;212:138-144. PMC6345546, F1

A) eIF4E recognition of the 5’ mRNA cap facilitates binding of the 43S preinitiation complex in the canonical pathway of translation initiation. Upon recognition of the initiation codon the 60S subunit joins and translation is initiated. This mechanism of eIF4E and cap-dependent translation initiation is responsible for the majority of mRNA translation in the eukaryotic cell. B) N(6)-methyladenosine (M6A) in the mRNA 5’ UTR can directly bind the eIF3 multiprotein complex and allow recruitment of the 43S complex to initiate translation independent of the 5’ cap. C) A subset of mRNAs are bound by the d subunit of the eIF3 complex. eIF3d cap recognition directs translation initiation allowing cap-dependent translation independent of eIF4E, the canonical cap recognition protein. D) Highly structured mRNA elements, in many cases with the assistance of IRES trans acting factors (ITAF) recruit ribosomes to specific start codons in viral mRNAs, allowing cap-independent translation initiation. The requirement for mRNA structure, ITAFs, and other factors in eukaryotic IRES remains a subject of research. E) Ribosomes vary in their ribosomal protein composition, and selectively translate mRNAs. Ribosomal proteins, in tandem with cis elements of the message, may direct ribosomes to translate specific mRNAs in changing conditions.

Candidate Homo sapiens genes, from OCR of the figure and alias matching: EIF4E, ELF3, EIF3D, RPY
